Metal‐Ion‐Incorporated Mussel‐Inspired Poly(Vinyl Alcohol)‐Based Polymer Coating Offers Improved Antibacterial Activity and Cellular Mechanoresponse Manipulation
A Metal‐Ion‐Incorporated Mussel‐Inspired Poly(Vinyl Alcohol)‐Based Polymer Coating Offers Improved Antibacterial Activity and Cellular Mechanoresponse Manipulation. Lingyan Gao, et al. Angew Chem Int Ed Engl. 2022 May 16;61(21):e202201563. PMC9401572, S1

a) The synthetic route for the polymer PVA‐TP‐CA, b) schematic representation of the preparation of PVA‐TP‐CA surface coatings encapsulated with CoII ions and c) schematic illustration of the role that metal ions in PVA‐TP‐CA polymer coatings play in antibacterial activity and in regulating cell adhesion and fate determination. On one hand, metal ions on the polymeric surface coating realize antibacterial ability via contact killing of bacteria, while on the other hand, cells sense substrate stiffness via the focal adhesion‐ROCK‐actomyosin‐YAP/TAZ signaling pathway.

Automatic matches of the figure's words to Homo sapiens gene names (unchecked): DIP, TSC22D3, PIAS2, GRAMD4, NCKIPSD, ROCK1, ROCK2, TIMP1, ME1, MKS1, YAP1
